1-Alkyl-2-acylglycerophosphoethanolamine (cpd12554) in ModelSEED biochemistry

formula C6H12NO7PR2, charge 0, mass 242.0; SMILES *OC[C@H](COP(=O)([O-])OCC[NH3+])OC(*)=O

Synonyms: 1-O-alkyl-2-acyl-sn-glycero-3-phosphoethanolamine; 1-Organyl-2-acyl-sn-glycero-3-phosphoethanolamine; 1-Radyl-2-acyl-sn-glycero-3-phosphoethanolamine; 2-Acyl-1-alkyl-sn-glycero-3-phosphoethanolamine; O-1-Alkyl-2-acyl-sn-glycero-3-phosphoethanolamine

KEGG C04475; ChEBI 60520

Formed in:
- 1-Radyl-2-lyso-sn-glycero-3-phosphoethanolamine + 1-Radyl-2-acyl-sn-glycero-3-phosphocholine <=> 1-Alkyl-sn-glycero-3-phosphocholine + 1-Alkyl-2-acylglycerophosphoethanolamine (rxn06772, EC 2.3.1.148)
- CDPethanolamine + 1-Alkyl-2-acylglycerol <=> CMP + H+ + 1-Alkyl-2-acylglycerophosphoethanolamine (rxn07100, EC 2.7.8.1)
- 1-Alkyl-sn-glycero-3-phosphoethanolamine + 1-O-alkyl-2-acyl-sn-glycero-3-phosphocholine <=> 1-Alkyl-sn-glycero-3-phosphocholine + 1-Alkyl-2-acylglycerophosphoethanolamine (rxn49379)
- CDPethanolamine + 1-O-alkyl-2-acyl-sn-glycerol <=> CMP + H+ + 1-Alkyl-2-acylglycerophosphoethanolamine (rxn50479)
Consumed in:
- O2 + AH2 + 1-Alkyl-2-acylglycerophosphoethanolamine <=> 2 H2O + A + Plasmenylethanolamine (rxn06730, EC 1.14.99.19)